Chorismate biosynthesis in Frankia casuarinae (strain DSM 45818 / CECT 9043 / HFP020203 / CcI3)

Class: Metabolic intermediate biosynthesis

Sub-pathway: chorismate from D-erythrose 4-phosphate and phosphoenolpyruvate
Step 5 of 7: Shikimate kinase, gene aroK (Francci3_3208), UniProt Q2J827, EC 2.7.1.71
  shikimate + ATP = 3-phosphoshikimate + ADP + H(+) [RHEA:13121]
  Cofactors: Mg(2+)
  Location: Cytoplasm
  Evidence for the pathway: by sequence model
Step 7 of 7: Chorismate synthase, gene aroC (Francci3_3209), UniProt Q2J826, EC 4.2.3.5
  5-O-(1-carboxyvinyl)-3-phosphoshikimate = chorismate + phosphate [RHEA:21020]
  Cofactors: FMNH2
  Evidence for the pathway: by sequence model
